Organism: Mycoplasma genitalium G37
Source: MgenCyc 16.0

Steps:
1. ATP [c] + dephospho-CoA [c] => ADP [c] + coenzyme A [c] + hydrogen ion [c] (EC 2.7.1.24)
   enzyme: dephospho-CoA kinase, encoded by dephospho-CoA kinase (MG_264); located in c
2. dihydrofolate [c] + hydrogen ion [c] + nicotinamide adenine dinucleotide phosphate, reduced [c] <=> nicotinamide adenine dinucleotide phosphate, oxidized [c] + 5,6,7,8-Tetrahydrofolate [c] (EC 1.5.1.3)
   enzyme: dihydrofolate reductase, encoded by dihydrofolate reductase (MG_228); located in c
3. flavin adenine dinucleotide, oxidized [c] + hydrogen ion [c] + nicotinamide adenine dinucleotide, reduced [c] => flavin adenine dinucleotide, reduced [c] + nicotinamide adenine dinucleotide, oxidized [c] (EC 1.14.13.7)
   enzyme: FAD reductase, encoded by NADPH-dependent FMN reductase domain protein (MG_342); located in c
4. flavin adenine dinucleotide, reduced [c] + 2 ferric iron [c] => flavin adenine dinucleotide, oxidized [c] + 2 ferrous iron [c] + 2 hydrogen ion [c]
   no enzyme is linked to this step in the database
5. hydrogen ion [c] + nicotinamide adenine dinucleotide phosphate, reduced [c] + riboflavin, oxidized [c] => nicotinamide adenine dinucleotide phosphate, oxidized [c] + riboflavin, reduced [c] (EC 1.14.13.7)
   enzyme: flavin reductase (NADP), encoded by NADPH-dependent FMN reductase domain protein (MG_342); located in c
6. hydrogen ion [c] + nicotinamide adenine dinucleotide, reduced [c] + riboflavin, oxidized [c] => nicotinamide adenine dinucleotide, oxidized [c] + riboflavin, reduced [c] (EC 1.5.1.30)
   no enzyme is linked to this step in the database
7. flavin mononucleotide, oxidized [c] + hydrogen ion [c] + nicotinamide adenine dinucleotide, reduced [c] => flavin mononucleotide, reduced [c] + nicotinamide adenine dinucleotide, oxidized [c] (EC 1.6.8.1)
   enzyme: FMN reductase, encoded by NADPH-dependent FMN reductase domain protein (MG_342); located in c
8. flavin mononucleotide, oxidized [c] + hydrogen ion [c] + nicotinamide adenine dinucleotide phosphate, reduced [c] => flavin mononucleotide, reduced [c] + nicotinamide adenine dinucleotide phosphate, oxidized [c] (EC 1.6.8.1)
   enzyme: FMN reductase, encoded by NADPH-dependent FMN reductase domain protein (MG_342); located in c
9. D-alanine [c] + Pyridoxal 5'-phosphate [c] => Pyridoxamine 5'-phosphate [c] + pyruvate [c] (EC 2.6.1.54)
   no enzyme is linked to this step in the database
10. 3 oxygen [c] + protoporphyrinogen IX [c] => 3 hydrogen peroxide [c] + protoporphyrin IX [c] (EC 1.3.3.4)
   enzyme: protoporphyrinogen oxidase (aerobic), encoded by modification methylase (MG_259); cofactors: flavin adenine dinucleotide, oxidized; located in c
11. ATP [c] + nicotinic acid adenine dinucleotide [c] + ammonia [c] => AMP [c] + 3 hydrogen ion [c] + nicotinamide adenine dinucleotide, oxidized [c] + diphosphate [c] (EC 6.3.1.5)
   enzyme: NAD synthase (nh3), encoded by NH(3)-dependent NAD+ synthetase, putative (MG_383); located in c
12. ATP [c] + nicotinamide adenine dinucleotide, oxidized [c] <=> ADP [c] + nicotinamide adenine dinucleotide phosphate, oxidized [c] (EC 2.7.1.23)
   enzyme: NAD kinase, encoded by inorganic polyphosphate/ATP-NAD kinase, probable (MG_128); located in c
13. ATP [c] + hydrogen ion [c] + nicotinamide mononucleotide [c] => nicotinamide adenine dinucleotide, oxidized [c] + diphosphate [c] (EC 2.7.7.1)
   enzyme: nicotinamide-nucleotide adenylyltransferase, encoded by nicotinamide-nucleotide adenylyltransferase/conserved hypothetical protein (MG_240); located in c
14. ATP [c] + 3 hydrogen ion [c] + water [c] + nicotinate [c] + 5-Phospho-alpha-D-ribose 1-diphosphate [c] => ADP [c] + nicotinate/nicotinic acid mononucleotide [c] + phosphate [c] + diphosphate [c] (EC 2.4.2.11)
   enzyme: nicotinic acid mononucleotide pyrophosphorylase, encoded by nicotinate phosphoribosyltransferase (MG_037); located in c
15. ATP [c] + riboflavin, oxidized [c] => ADP [c] + flavin mononucleotide, oxidized [c] + hydrogen ion [c] (EC 2.7.1.26)
   enzyme: riboflavin kinase, encoded by riboflavin biosynthesis protein RibF (MG_145); located in c
16. ATP [c] + flavin mononucleotide, oxidized [c] + hydrogen ion [c] => flavin adenine dinucleotide, oxidized [c] + diphosphate [c] (EC 2.7.7.2)
   enzyme: FMN adenylyltransferase, encoded by riboflavin biosynthesis protein RibF (MG_145); located in c
17. ATP [c] + Thiamin monophosphate [c] <=> ADP [c] + thiamine diphosphate [c] (EC 2.7.4.16)
   enzyme: thiamine-phosphate kinase, encoded by thiamine biosynthesis/tRNA modification protein ThiI (MG_372); located in c
18. ATP [c] + dTMP [c] <=> ADP [c] + dTDP [c] (EC 2.7.1.89)
   enzyme: thiamine kinase, encoded by thymidylate kinase (MG_006); located in c

Genes (11): dephospho-CoA kinase, dihydrofolate reductase, NADPH-dependent FMN reductase domain protein, modification methylase, NH(3)-dependent NAD+ synthetase, putative, inorganic polyphosphate/ATP-NAD kinase, probable, nicotinamide-nucleotide adenylyltransferase/conserved hypothetical protein, nicotinate phosphoribosyltransferase, riboflavin biosynthesis protein RibF, thiamine biosynthesis/tRNA modification protein ThiI, thymidylate kinase

Pathway name: Cofactor and Prosthetic Group Biosynthesis

Identifier: COFACTOR_PROSTHETIC_BIOSYNTHESIS
Pathway class: Pathway
